Left side:
- an N(4)-{alpha-Neu5Ac-(2->6)-beta-D-Gal-(1->4)-beta-D-GlcNAc-(1->2)-alpha-D-Man-(1->3)-[beta-D-Gal-(1->4)-beta-D-GlcNAc-(1->3)-beta-D-Gal-(1->4)-beta-D-GlcNAc-(1->2)-alpha-D-Man-(1->6)]-beta-D-Man-(1->4)-beta-D-GlcNAc-(1->4)-beta-D-GlcNAc}-L-asparaginyl-[protein]: GENERIC:20031; reactive part an N(4)-{alpha-Neu5Ac-(2->6)-beta-D-Gal-(1->4)-beta-D-GlcNAc-(1->2)-alpha-D-Man-(1->3)-[beta-D-Gal-(1->4)-beta-D-GlcNAc-(1->3)-beta-D-Gal-(1->4)-beta-D-GlcNAc-(1->2)-alpha-D-Man-(1->6)]-beta-D-Man-(1->4)-beta-D-GlcNAc-(1->4)-beta-D-GlcNAc}-L-Asn residue (CHEBI:232685)
- UDP-N-acetyl-alpha-D-glucosamine [UDP-N-acetyl-α-D-glucosamine(2−)]: CHEBI:57705; formula C17H25N3O17P2, charge -2; SMILES CC(=O)N[C@H]1[C@@H](OP(=O)([O-])OP(=O)([O-])OC[C@H]2O[C@@H](n3ccc(=O)[nH]c3=O)[C@H](O)[C@@H]2O)O[C@H](CO)[C@@H](O)[C@@H]1O
Right side:
- an N(4)-{alpha-Neu5Ac-(2->6)-beta-D-Gal-(1->4)-beta-D-GlcNAc-(1->2)-alpha-D-Man-(1->3)-[beta-D-GlcNAc-(1->3)-beta-D-Gal-(1->4)-beta-D-GlcNAc-(1->3)-beta-D-Gal-(1->4)-beta-D-GlcNAc-(1->2)-alpha-D-Man-(1->6)]-beta-D-Man-(1->4)-beta-D-GlcNAc-(1->4)-beta-D-GlcNAc}-L-asparaginyl-[protein]: GENERIC:20032; reactive part an N(4)-{alpha-Neu5Ac-(2->6)-beta-D-Gal-(1->4)-beta-D-GlcNAc-(1->2)-alpha-D-Man-(1->3)-[beta-D-GlcNAc-(1->3)-beta-D-Gal-(1->4)-beta-D-GlcNAc-(1->3)-beta-D-Gal-(1->4)-beta-D-GlcNAc-(1->2)-alpha-D-Man-(1->6)]-beta-D-Man-(1->4)-beta-D-GlcNAc-(1->4)-beta-D-GlcNAc}-L-Asn residue (CHEBI:232687)
- UDP [UDP(3−)]: CHEBI:58223; formula C9H11N2O12P2, charge -3; SMILES O=c1ccn([C@@H]2O[C@H](COP(=O)([O-])OP(=O)([O-])[O-])[C@@H](O)[C@H]2O)c(=O)[nH]1
- H(+) [hydron]: CHEBI:15378; formula H, charge 1; SMILES [H+]
Reaction SMILES (left to right): *N[C@@H](CC(=O)N[C@@H]1O[C@H](CO)[C@@H](O[C@@H]2O[C@H](CO)[C@@H](O[C@@H]3O[C@H](CO[C@H]4O[C@H](CO)[C@@H](O)[C@H](O)[C@@H]4O[C@@H]4O[C@H](CO)[C@@H](O[C@@H]5O[C@H](CO)[C@H](O)[C@H](O[C@@H]6O[C@H](CO)[C@@H](O[C@@H]7O[C@H](CO)[C@H](O)[C@H](O)[C@H]7O)[C@H](O)[C@H]6NC(C)=O)[C@H]5O)[C@H](O)[C@H]4NC(C)=O)[C@@H](O)[C@H](O[C@H]4O[C@H](CO)[C@@H](O)[C@H](O)[C@@H]4O[C@@H]4O[C@H](CO)[C@@H](O[C@@H]5O[C@H](CO[C@]6(C(=O)[O-])C[C@H](O)[C@@H](NC(C)=O)[C@]([H])([C@H](O)[C@H](O)CO)O6)[C@H](O)[C@H](O)[C@H]5O)[C@H](O)[C@H]4NC(C)=O)[C@@H]3O)[C@H](O)[C@H]2NC(C)=O)[C@H](O)[C@H]1NC(C)=O)C(*)=O.CC(=O)N[C@H]1[C@@H](OP(=O)([O-])OP(=O)([O-])OC[C@H]2O[C@@H](N3C=CC(=O)NC3=O)[C@H](O)[C@@H]2O)O[C@H](CO)[C@@H](O)[C@@H]1O>>*N[C@@H](CC(=O)N[C@@H]1O[C@H](CO)[C@@H](O[C@@H]2O[C@H](CO)[C@@H](O[C@@H]3O[C@H](CO[C@H]4O[C@H](CO)[C@@H](O)[C@H](O)[C@@H]4O[C@@H]4O[C@H](CO)[C@@H](O[C@@H]5O[C@H](CO)[C@H](O)[C@H](O[C@@H]6O[C@H](CO)[C@@H](O[C@@H]7O[C@H](CO)[C@H](O)[C@H](O[C@@H]8O[C@H](CO)[C@@H](O)[C@H](O)[C@H]8NC(C)=O)[C@H]7O)[C@H](O)[C@H]6NC(C)=O)[C@H]5O)[C@H](O)[C@H]4NC(C)=O)[C@@H](O)[C@H](O[C@H]4O[C@H](CO)[C@@H](O)[C@H](O)[C@@H]4O[C@@H]4O[C@H](CO)[C@@H](O[C@@H]5O[C@H](CO[C@]6(C(=O)[O-])C[C@H](O)[C@@H](NC(C)=O)[C@]([H])([C@H](O)[C@H](O)CO)O6)[C@H](O)[C@H](O)[C@H]5O)[C@H](O)[C@H]4NC(C)=O)[C@@H]3O)[C@H](O)[C@H]2NC(C)=O)[C@H](O)[C@H]1NC(C)=O)C(*)=O.O=C1C=CN([C@@H]2O[C@H](COP(=O)([O-])OP(=O)([O-])[O-])[C@@H](O)[C@H]2O)C(=O)N1.[H+]
Status: approved, chemically balanced.

Literature: PMID:38034954

These participants make up RHEA:82971: an N(4)-{alpha-Neu5Ac-(2->6)-beta-D-Gal-(1->4)-beta-D-GlcNAc-(1->2)-alpha-D-Man-(1->3)-[beta-D-Gal-(1->4)-beta-D-GlcNAc-(1->3)-beta-D-Gal-(1->4)-beta-D-GlcNAc-(1->2)-alpha-D-Man-(1->6)]-beta-D-Man-(1->4)-beta-D-GlcNAc-(1->4)-beta-D-GlcNAc}-L-asparaginyl-[protein] + UDP-N-acetyl-alpha-D-glucosamine = an N(4)-{alpha-Neu5Ac-(2->6)-beta-D-Gal-(1->4)-beta-D-GlcNAc-(1->2)-alpha-D-Man-(1->3)-[beta-D-GlcNAc-(1->3)-beta-D-Gal-(1->4)-beta-D-GlcNAc-(1->3)-beta-D-Gal-(1->4)-beta-D-GlcNAc-(1->2)-alpha-D-Man-(1->6)]-beta-D-Man-(1->4)-beta-D-GlcNAc-(1->4)-beta-D-GlcNAc}-L-asparaginyl-[protein] + UDP + H(+)
Gene Ontology function: GO:0008532 N-acetyllactosaminide beta-1,3-N-acetylglucosaminyltransferase activity
Specific form of: a beta-D-galactosyl-(1->4)-N-acetyl-beta-D-glucosaminyl derivative + UDP-N-acetyl-alpha-D-glucosamine = an N-acetyl-beta-D-glucosaminyl-(1->3)-beta-D-galactosyl-(1->4)-N-acetyl-beta-D-glucosaminyl derivative + UDP + H(+) (RHEA:14389)
